Reaction: H(+) (MNXM1) + ADP (MNXM40333) + 1-phosphatidyl-1D-myo-inositol 3,5-bisphosphate (MNXM731561) = ATP (MNXM3) + a 1-phosphatidyl-1D-myo-inositol 3-phosphate (MNXM726040)
Mass and charge balanced.
Compounds:
- H(+) (MNXM1; mnx:PROTON), H, charge 1, SMILES [H+]
- ADP (MNXM40333; chebi:456216), C10H12N5O10P2, charge -3, SMILES NC1=NC=NC2=C1N=CN2[C@@H]1O[C@H](COP(=O)([O-])OP(=O)([O-])[O-])[C@@H](O)[C@H]1O
- 1-phosphatidyl-1D-myo-inositol 3,5-bisphosphate (MNXM731561; metacycM:1-PHOSPHATIDYL-1D-MYO-INOSITOL-35-BISPH), C11H14O19P3*2, charge -5, SMILES [*]C(=O)OC[C@H](COP(=O)([O-])O[C@@H]1[C@H](O)[C@H](OP(=O)([O-])[O-])[C@@H](O)[C@H](OP(=O)([O-])[O-])[C@H]1O)OC([*])=O
- ATP (MNXM3; chebi:30616), C10H12N5O13P3, charge -4, SMILES NC1=NC=NC2=C1N=CN2[C@@H]1O[C@H](COP(=O)([O-])OP(=O)([O-])OP(=O)([O-])[O-])[C@@H](O)[C@H]1O
- a 1-phosphatidyl-1D-myo-inositol 3-phosphate (MNXM726040; metacycM:CPD-177), C11H15O16P2*2, charge -3, SMILES [*]C(=O)OC[C@H](COP(=O)([O-])O[C@@H]1[C@H](O)[C@H](OP(=O)([O-])[O-])[C@@H](O)[C@H](O)[C@H]1O)OC([*])=O

The same reaction in each source database:
- MetaCyc: a 1-phosphatidyl-1D-myo-inositol 3-phosphate + ATP => 1-phosphatidyl-1D-myo-inositol 3,5-bisphosphate + ADP + H+

Names: 1-phosphatidylinositol-3-phosphate 5-kinase
EC numbers: 2.7.1.150 (1-phosphatidylinositol-3-phosphate 5-kinase)
Source identifiers: MetaCyc 2.7.1.150-RXN
MetaNetX MNXR146038
